Organism: Triphysaria versicolor (Yellow owl's clover)

Sub-pathway: L-asparagine from L-aspartate (L-Gln route)
Step 1 of 1: Asparagine synthetase [glutamine-hydrolyzing], gene AS, UniProt O24661, EC 6.3.5.4
  L-aspartate + L-glutamine + ATP + H2O = L-asparagine + L-glutamate + AMP + diphosphate + H(+) [RHEA:12228]

Pathway: L-asparagine biosynthesis (amino-acid biosynthesis) in Triphysaria versicolor (Yellow owl's clover).
